71-dihydroxychlorophyllide a2 (cpd46503) in ModelSEED biochemistry

formula C35H31MgN4O7, charge -1, mass 642.95; SMILES C=CC1=C(C(O)O)C2=[N]3->[Mg]45<-[N]6=C(C=c7c(C)c(C=C)c([n]74)=C2)[C@@H](C)[C@H](CCC(=O)[O-])C6=C2c4c(c(C)c([n]45)C=C13)C(=O)C2C(=O)OC

MetaCyc CPD-22994

Formed in:
- NADPH + O2 + H+ + 71-hydroxychlorophyllide a2 <=> H2O + NADP + 71-dihydroxychlorophyllide a2 (rxn58254)
Consumed in:
- 71-dihydroxychlorophyllide a2 <=> H2O + chlorophyllide b2 (rxn59643)